MKNK1 (Homo sapiens): relations recorded in INOH
Pathway Commons derived these pairs by rule from the database's reactions. Any PMIDs belong to those reactions, and may not test the pair. Where INOH names a whole class, such as kinases, every member is listed, tested or not.

MKNK1 changes the state of AKT1 [PMID 13678960, 15996891, 16303314]; AKT2 [PMID 13678960, 15996891, 16303314]; AKT3 [PMID 13678960, 15996891, 16303314].
MKNK1 controls phosphorylation of AKT1 [PMID 15996891, 16303314]; AKT2 [PMID 15996891, 16303314]; AKT3 [PMID 15996891, 16303314].